Curated lipid reactions of one Bifidobacterium longum subsp. longum enzyme (SwissLipids):

- H2O + glycocholate => cholate + glycine [RHEA:19354]
- glycodeoxycholate + H2O => deoxycholate + glycine [RHEA:47553]
- glycochenodeoxycholate + H2O => chenodeoxycholate + glycine [RHEA:47114]
- taurocholate + H2O => cholate + taurine [RHEA:47110]
- taurodeoxycholate + H2O => deoxycholate + taurine [RHEA:47557]
- taurochenodeoxycholate + H2O => taurine + chenodeoxycholate [RHEA:16310]

Name of this entry: bsh (Bile salt hydrolase/transferase, Q9KK62), Bifidobacterium longum subsp. longum.